Reaction: MLPS (MNXM1106986) = colanic acid (MNXM11146) + lipid A-core (MNXM1371858)
Not balanced or not checked.
Compounds:
- MLPS (MNXM1106986; seedM:cpd25978), C205H344N2O122P4, charge -12, SMILES CCCCCCCCCCCCCC(=O)O[C@H](CCCCCCCCCCC)CC(=O)O[C@@H]1[C@@H](NC(=O)C[C@@H](CCCCCCCCCCC)OC(=O)CCCCCCCCCCC)[C@H](OC[C@H]2O[C@H](OP(=O)([O-])[O-])[C@H](NC(=O)C[C@H](O)CCCCCCCCCCC)[C@@H](OC(=O)C[C@H](O)CCCCCCCCCCC)[C@@H]2O)O[C@H](CO[C@]2(C(=O)[O-])C[C@@H](O[C@]3(C(=O)[O-])C[C@@H](O)[C@@H](O)[C@@H]([C@H](O)CO)O3)[C@@H](O[C@H]3O[C@H]([C@@H](O)CO)[C@@H](OP(=O)([O-])[O-])[C@H](O[C@@H]4O[C@H]([C@H](O)CO[C@H]5O[C@H]([C@@H](O)CO)[C@@H](O)[C@H](O)[C@@H]5O)[C@@H](OP(=O)([O-])[O-])[C@H](O[C@H]5O[C@H](CO[C@H]6O[C@H](CO)[C@H](O)[C@H](O)[C@H]6O)[C@@H](O)[C@H](O[C@H]6O[C@H](CO)[C@@H](O)[C@H](O)[C@H]6O[C@H]6O[C@H](CO[C@H]7O[C@H]([C@@H](O)CO[C@@H]8O[C@H](CO)[C@@H](O)[C@H](O[C@@H]9O[C@@H](C)[C@@H](O[C@@H]%10O[C@@H](C)[C@@H](O)[C@@H](O[C@H]%11O[C@H](CO)[C@H](O)[C@H](O[C@@H]%12O[C@H](C(=O)[O-])[C@@H](O[C@H]%13O[C@@H]%14CO[C@@](C)(C(=O)[O-])O[C@@H]%14[C@H](O)[C@H]%13O)[C@H](O)[C@H]%12O)[C@H]%11OC(C)=O)[C@@H]%10O)[C@@H](OC(C)=O)[C@@H]9O)[C@H]8O)[C@@H](O)[C@H](O)[C@@H]7O)[C@@H](O)[C@H](O)[C@H]6O)[C@H]5O)[C@@H]4O)[C@@H]3O)[C@@H]([C@H](O)CO)O2)[C@H]1OP(=O)([O-])[O-]
- colanic acid (MNXM11146; chebi:60963)
- lipid A-core (MNXM1371858; seedM:cpd26545), C170H295N3O94P4, charge -10, SMILES CCCCCCCCCCCCCC(=O)O[C@H](CCCCCCCCCCC)CC(=O)O[C@@H]1[C@@H](NC(=O)C[C@@H](CCCCCCCCCCC)OC(=O)CCCCCCCCCCC)[C@H](OC[C@H]2O[C@H](OP(=O)([O-])[O-])[C@H](NC(=O)C[C@H](O)CCCCCCCCCCC)[C@@H](OC(=O)C[C@H](O)CCCCCCCCCCC)[C@@H]2O)O[C@H](CO[C@]2(C(=O)[O-])C[C@@H](O[C@]3(C(=O)[O-])C[C@@H](O)[C@@H](O)[C@@H]([C@H](O)CO)O3)[C@@H](O[C@H]3O[C@H]([C@@H](O)CO)[C@@H](OP(=O)([O-])[O-])[C@H](O[C@@H]4O[C@H]([C@H](O)CO[C@H]5O[C@H]([C@@H](O)CO)[C@@H](O)[C@H](O)[C@@H]5O)[C@@H](OP(=O)([O-])[O-])[C@H](O[C@H]5O[C@H](CO[C@H]6O[C@H](CO)[C@H](O)[C@H](O)[C@H]6O)[C@@H](O)[C@H](O[C@H]6O[C@H](CO)[C@@H](O)[C@H](O)[C@H]6O[C@H]6O[C@H](CO[C@H]7O[C@H]([C@@H](O)CO[C@H]8O[C@@H](CO)[C@H](O)[C@@H](O)[C@@H]8NC(C)=O)[C@@H](O)[C@H](O)[C@@H]7O)[C@@H](O)[C@H](O)[C@H]6O)[C@H]5O)[C@@H]4O)[C@@H]3O)[C@@H]([C@H](O)CO)O2)[C@H]1OP(=O)([O-])[O-]

The same reaction in each source database:
- ModelSEED: colanic acid + lipid A-core = MLPS

Names: RXN0-5294.c; RXN0-5294.p

Source identifiers: ModelSEED rxn26303, ModelSEED rxn26304
MetaNetX MNXR177694
